EC 2.7.1.52: fucokinase (BRENDA) (part 1 of 2)
Reaction: ATP + L-fucose = ADP + beta-L-fucose 1-phosphate
Class: Transferases > Transferring phosphorus-containing groups > Phosphotransferases with an alcohol group as acceptor
Synonyms: ATP:6-deoxy-beta-L-galactose 1-phosphotransferase, ATP:6-deoxy-L-galactose 1-phospho transferase, Fkgp, FKP, fucokinase, fucokinase:GDP-fucose pyrophosphorylase, fucose kinase, Fuk, kinase, fuco- (phosphorylating), L-fucokinase, L-fucokinase/guanosine 5'-diphosphate-L-fucose pyrophosphorylase, L-fucokinase/guanosine-5'-diphosphate-Fuc pyrophosphorylase, L-fucokinase:GDP-fucose pyrophosphorylase, L-fucose kinase, More
KEGG pathways: Amino sugar and nucleotide sugar metabolism; Fructose and mannose metabolism
MetaCyc pathways: GDP-L-fucose biosynthesis II (from L-fucose)

Protein:
- Sus scrofa, Canis lupus familiaris, Rattus norvegicus, Mus musculus, Rattus rattus, Chelydra serpentina, Colinus virginianus, Columba livia, Cyprinus carpio, Ictalurus punctatus, Lepus californicus, Lithobates catesbeianus, Micropterus salmoides, Odocoileus virginianus, Phasianus colchicus, Pituophis catenifer sayi, Sylvilagus floridanus, Vitis vinifera, Bacteroides fragilis, Bacteroides fragilis 9343, no activity in Saccharomyces cerevisiae, Mortierella alpina, Mortierella alpina ATCC 32222, Bacteroides fragilis ATCC25285 [Ishihara 1968, Richards 1977, Kilker 1979, Butler 1985, Park 1998, Zeitler 1997, Miller 2005, Niittymaki 2006, Honas 2009, Quirk 2012, Liu 2011, Liu 2012, Wang 2016, Ohashi 2017, Chin 2016]
- bifunctional enzyme, L-fucokinase and GDP-L-fucose diphosphorylase activities; Arabidopsis thaliana [Kotake 2008]
- ecotype Col-0; Arabidopsis thaliana [Villalobos 2015]
- Fcsk (Q7TMC8); Mus musculus [Niittymaki 2006]
- Fcsk (Q7TMC8), Q7TS31 (Fcsk (Q7TMC8): long splicing variant; Q7TS31: short, inactive splicing variant); Mus musculus [Niittymaki 2004]
- FCSK (Q8N0W3); Homo sapiens [Hinderlich 2002]
- fkp (Q58T34); Bacteroides fragilis, Bacteroides fragilis 9343 [Cheng 2014, Liu 2019]

Reaction and mechanism:
- ATP + L-fucose = ADP + beta-L-fucose 1-phosphate (the mechanism involves anomeric oxygen retention); Sus scrofa [Butler 1985]

Natural substrates and products:
- development of an alternative way of labeling of fucosylated structures by metabolic engineering for the identification of fucosylated glycoproteins, using a chemoenzymatic approach. In this approach, the activities of Bacteroides fragilis 9343 L-fucokinase/guanosine-5'-diphosphate-Fuc pyrophosphorylase and human alpha1,3-fucosyltransferase 9 are combined in a Namalwa cellular model, the system can be applied to labeling of alkyne-modified fucosylated glycoproteins, e.g. for labeling of alkynyl fucose containing glycans, N-linked glycosylation site mapping and fucosylated glycoprotein identification by IGOT-LC-MS analysis, overview; Bacteroides fragilis, Bacteroides fragilis 9343 [Liu 2012]
- fucokinase:GDP-fucose pyrophosphorylase is a dual activity enzyme metabolizing fucose and nucleotide-sugar; Vitis vinifera [Quirk 2012]
- ATP + 6-deoxy-L-galactose -> ADP + 6-deoxy-L-galactose 1-phosphate (enzyme is part of a salvage pathway for reutilization of L-fucose); Sus scrofa [Park 1998]
- ATP + 6-deoxy-L-galactose -> ADP + 6-deoxy-L-galactose 1-phosphate (i.e. L-fucose, serves to utilize free L-fucose for glycoprotein synthesis); Canis lupus familiaris, Sus scrofa [Richards 1977, Kilker 1979]
- ATP + L-fucose -> ADP + beta-L-fucose 1-phosphate; Vitis vinifera, Bacteroides fragilis, Bacteroides fragilis 9343, Mortierella alpina, Mortierella alpina ATCC 32222, Arabidopsis thaliana, Bacteroides fragilis ATCC25285 [Quirk 2012, Liu 2011, Liu 2012, Cheng 2014, Wang 2016, Villalobos 2015, Ohashi 2017, Chin 2016, Liu 2019]
- ATP + L-fucose -> ADP + beta-L-fucose 1-phosphate (involved in GDP-L-fucose salvage pathway); Mus musculus, Rattus rattus [Miller 2005, Niittymaki 2004]

Substrates and products:
- GDP-L-fucose and diphosphate are formed from L-fucose 1-phosphate and GTP by the GDP-L-Fuc pyrophosphorylase activity of the enzyme; Bacteroides fragilis [Ohashi 2017]
- enzyme generates GDP-L-fucose from L-fucose 1-phosphate and GTP. No substrates for fucokinase activity are: L-arabinose, glucose, galactose, mannose, xylose, L-rhamnose, galactosamine, glucosamine, N-acetylglucosamine; Arabidopsis thaliana [Kotake 2008]
- fucokinase:GDP-fucose pyrophosphorylase is a dual activity enzyme metabolizing fucose and nucleotide-sugar; Bacteroides fragilis, Bacteroides fragilis 9343 [Liu 2011]
- less than 5% of the activity with L-fucose is observed with: D-mannose, D-galactose, D-xylose, L-xylose, D-fucose and L-fucolose; Sus scrofa [Ishihara 1968]
- the enzyme also acts as GDP-L-fucose pyrophosphorylase; Bacteroides fragilis, Bacteroides fragilis ATCC25285 [Chin 2016]
- ATP + 6-deoxy-L-galactose -> ADP + 6-deoxy-L-galactose 1-phosphate; Rattus norvegicus, Homo sapiens [Zeitler 1997, Hinderlich 2002]
- ATP + 6-deoxy-L-galactose -> ADP + 6-deoxy-L-galactose 1-phosphate (beta-L-fucose isomer required); Sus scrofa [Butler 1985]
- ATP + 6-deoxy-L-galactose -> ADP + 6-deoxy-L-galactose 1-phosphate (highly specific for ATP); Sus scrofa [Kilker 1979]
- ATP + 6-deoxy-L-galactose -> ADP + 6-deoxy-L-galactose 1-phosphate (highly specific for ATP; product: beta-L-fucose 1-phosphate); Canis lupus familiaris [Richards 1977]
- ATP + 6-deoxy-L-galactose -> ADP + 6-deoxy-L-galactose 1-phosphate (highly specific for L-fucose); Sus scrofa [Kilker 1979]
- ATP + 6-deoxy-L-galactose -> ADP + 6-deoxy-L-galactose 1-phosphate (highly specific for L-fucose; product: beta-L-fucose 1-phosphate); Canis lupus familiaris [Richards 1977]
- ATP + 6-deoxy-L-galactose -> ADP + 6-deoxy-L-galactose 1-phosphate (product: beta-L-fucose 1-phosphate); Sus scrofa [Ishihara 1968, Park 1998]
- ATP + D-arabinose -> ? (28% of the activity with L-fucose); Sus scrofa [Ishihara 1968]
- ATP + D-arabinose -> ? (9.3% of the activity with L-fucose); Sus scrofa [Park 1998]
- ATP + D-glucose -> ? (107% of the activity with L-fucose); Sus scrofa [Ishihara 1968]
- ATP + D-glucose -> ? (2.5% of the activity with L-fucose); Sus scrofa [Park 1998]
- ATP + D-ribose -> ? (87% of the activity with L-fucose); Sus scrofa [Ishihara 1968]
- ATP + L-arabinose -> ? (31% of the activity with L-fucose); Sus scrofa [Ishihara 1968]
- ATP + L-fucose -> ADP + beta-L-fucose 1-phosphate; Sus scrofa, Mus musculus, Rattus rattus, Rattus norvegicus, Arabidopsis thaliana [Kilker 1979, Miller 2005, Niittymaki 2004, Niittymaki 2006, Kotake 2008]
- ATP + L-galactose -> ADP + beta-L-galactose 1-phosphate (the enzyme shows a 45times lower affinity towards L-galactose compared to L-fucose); Bacteroides fragilis [Ohashi 2017]
- ATP + L-rhamnose -> ? (41% of the activity with L-fucose); Sus scrofa [Ishihara 1968]
- CTP + 6-deoxy-L-galactose -> CDP + 6-deoxy-L-galactose 1-phosphate (60% of the activity with ATP); Sus scrofa [Ishihara 1968]
- CTP + 6-deoxy-L-galactose -> CDP + 6-deoxy-L-galactose 1-phosphate (no activity); Canis lupus familiaris [Richards 1977]
- GTP + 6-deoxy-L-galactose -> GDP + 6-deoxy-L-galactose 1-phosphate (56% of the activity with ATP); Sus scrofa [Ishihara 1968]
- GTP + 6-deoxy-L-galactose -> GDP + 6-deoxy-L-galactose 1-phosphate (no activity); Canis lupus familiaris [Richards 1977]
- ITP + 6-deoxy-L-galactose -> IDP + 6-deoxy-L-galactose 1-phosphate (2.5% of the activity with L-fucose); Sus scrofa [Park 1998]
- L-fucose + ATP -> beta-L-fucose 1-phosphate + ADP; Lithobates catesbeianus, Cyprinus carpio, Columba livia, Ictalurus punctatus, Chelydra serpentina, Colinus virginianus, Micropterus salmoides, Pituophis catenifer sayi, Sylvilagus floridanus, Lepus californicus, Phasianus colchicus, Odocoileus virginianus [Honas 2009]
- UTP + 6-deoxy-L-galactose -> UDP + 6-deoxy-L-galactose 1-phosphate (59% of the activity with ATP); Sus scrofa [Ishihara 1968]
- UTP + 6-deoxy-L-galactose -> UDP + 6-deoxy-L-galactose 1-phosphate (no activity); Canis lupus familiaris [Richards 1977]

Cofactors:
- ATP; Rattus norvegicus, Mus musculus, Vitis vinifera, Bacteroides fragilis [Niittymaki 2006, Quirk 2012, Liu 2011, Liu 2012]

Metals and ions:
- not influenced by Ca2+, Cu2+, K+, Hg2+, Ni2+ and Zn2+; Mortierella alpina [Wang 2016]
- Ca2+ (absolute requirement for a divalent cation, 85% of the activation with Mg2+); Sus scrofa [Ishihara 1968]
- Co2+ (absolute requirement for a divalent cation, 15% of the activation with Mg2+); Sus scrofa [Ishihara 1968]
- Co2+ (divalent cation required, Co2+ stimulates with maximal activity at 3-5 mM, maximal activity is about 35-30% compared to activation by Mg2+); Sus scrofa [Park 1998]
- Co2+ (divalent cation required, CoSO4 exhibits 12% of the activity with MgSO4); Canis lupus familiaris [Richards 1977]
- Fe2+ (absolute requirement for a divalent cation, 29% of the activation with Mg2+); Sus scrofa [Ishihara 1968]
- Fe2+ (divalent cation required, Fe2+ stimulates nearly to the same degree as Mg2+, optimum activity at 10 mM); Sus scrofa [Park 1998]
- Mg2+ (absolute requirement for a divalent cation, Mg2+ is most efficient); Sus scrofa [Ishihara 1968]
- Mg2+ (absolute requirement for a divalent cation, best stimulation at 3 mM); Sus scrofa [Park 1998]
- Mg2+ (best stimulation of activity in the presence of 2 mM Mg2+); Mortierella alpina [Wang 2016]
- Mg2+ (divalent cation required Mg2+ is slightly more effective than Mn2+); Canis lupus familiaris [Richards 1977]
- Mg2+ (or Mn2+, absolutely required for fucokinase activity); Arabidopsis thaliana [Kotake 2008]
- Mg2+ (required); Vitis vinifera, Bacteroides fragilis [Quirk 2012, Liu 2011, Liu 2012]
- Mn2+ (Mn2+ is the best suitable divalent cation of the L-fucokinase activity); Bacteroides fragilis [Ohashi 2017]
- Mn2+ (absolute requirement for a divalent cation, 87% of the activation with Mg2+); Sus scrofa [Ishihara 1968]
- Mn2+ (divalent cation required, Mn2+ stimulates with maximal activity at 3-5 mM, maximal activity is about 35-30% compared to activation by Mg2+); Sus scrofa [Park 1998]
- Mn2+ (divalent cation required, MnSO4 exhibits 90% of the activity with MgSO4); Canis lupus familiaris [Richards 1977]
- Mn2+ (may replace Mg2+); Mortierella alpina [Wang 2016]
- Mn2+ (or Mg2+, absolutely required for fucokinase activity); Arabidopsis thaliana [Kotake 2008]

Activators (+):
- GDP-alpha-D-mannose (stimulation); Sus scrofa [Kilker 1979]

Inhibitors (-):
- 1,1,1-trichlorethyl 6-deoxy-alpha-L-galactopyranoside (10 mM, 87% inhibition); Rattus norvegicus [Zeitler 1997]
- 2-fluoro-L-fucose; Arabidopsis thaliana [Villalobos 2015]
- 4,6-dideoxy-4-azido-alpha-L-glucopyranose (10 mM, 9% inhibition); Rattus norvegicus [Zeitler 1997]
- 4,6-dideoxy-4-fluoro-L-gluco-pyranose (10 mM, 30% inhibition); Rattus norvegicus [Zeitler 1997]
- 4,6-dideoxy-4-iodo-L-glucopyranose (10 mM, 75% inhibition); Rattus norvegicus [Zeitler 1997]
- 4,6-dideoxy-L-xylo-hexopyranose (10 mM, 74% inhibition); Rattus norvegicus [Zeitler 1997]
- ADP; Bacteroides fragilis [Ohashi 2017]
- ADP (4.9 mM, 96% inhibition, competitive with ATP); Sus scrofa [Kilker 1979]
- AMP (5.0 mM, 14% inhibition in presence of ATP); Sus scrofa [Kilker 1979]
- CDP (4.9 mM, 16% inhibition in presence of ATP); Sus scrofa [Kilker 1979]
- Co2+ (complete inhibition at 20 mM); Mortierella alpina [Wang 2016]
- CTP (4.9 mM, 30% inhibition in presence of ATP); Sus scrofa [Kilker 1979]
- D-arabinose (0.5 mM, 20% inhibition. 10 mM, 84% inhibition); Sus scrofa [Park 1998]
- EDTA; Mortierella alpina [Wang 2016]
- Fe2+ (complete inhibition at 20 mM); Mortierella alpina [Wang 2016]
- GDP-L-fucose; Sus scrofa [Park 1998]
- GDP-L-fucose (competitive with L-fucose); Sus scrofa [Kilker 1979]
- GDP-L-fucose (less than 30% inhibition at 0.2 mM); Mortierella alpina [Wang 2016]
- GTP; Bacteroides fragilis [Ohashi 2017]
- GTP (0.1 mM, 59% inhibition in presence of ATP); Sus scrofa [Kilker 1979]
- L-fucose (0.5 mM); Sus scrofa [Park 1998]
- L-fucose (substrate inhibition at high concentrations); Canis lupus familiaris [Richards 1977]
- L-galactose (weak); Canis lupus familiaris [Richards 1977]
- methyl 3,6-dideoxy-alpha-L-xylo-hexopyranoside (10 mM, 17% inhibition); Rattus norvegicus [Zeitler 1997]
- methyl 4,6-dideoxy-4-iodo-alpha-L-glucopyranoside (10 mM, 54% inhibition); Rattus norvegicus [Zeitler 1997]
- methyl 4,6-dideoxy-alpha-L-xylo-hexopyranoside (10 mM, 9% inhibition); Rattus norvegicus [Zeitler 1997]
- methyl 6-deoxy-2-O-dodecanoyl-alpha-L-galactopyranoside (10 mM, 37% inhibition); Rattus norvegicus [Zeitler 1997]
- methyl 6-deoxy-alpha-L-galactopyranoside (10 mM, 89% inhibition); Rattus norvegicus [Zeitler 1997]
- octyl 6-deoxy-alpha-L-galactopyranoside (10 mM, 40% inhibition); Rattus norvegicus [Zeitler 1997]
- TTP (4.8 mM, 45% inhibition in presence of ATP); Sus scrofa [Kilker 1979]

Ki:
- 0.01 mM for GDP-L-fucose; Sus scrofa [Park 1998]
- 0.5 mM for 4,6-dideoxy-L-xylo-hexopyranose (pH 7.4, 37°C); Rattus norvegicus [Zeitler 1997]
- 1.1 mM for methyl 6-deoxy-alpha-L-galactopyranoside (pH 7.4, 37°C); Rattus norvegicus [Zeitler 1997]
- 5 mM for 4,6-dideoxy-4-iodo-L-glucopyranose (pH 7.4, 37°C); Rattus norvegicus [Zeitler 1997]
- 5.5 mM for 1,1,1-trichlorethyl 6-deoxy-alpha-L-galactopyranoside (pH 7.4, 37°C); Rattus norvegicus [Zeitler 1997]

KM:
- 0.017 mM for L-fucose (pH 6.5, 37°C); Canis lupus familiaris [Richards 1977]
- 0.026 mM for L-fucose (pH 8.3, 37°C); Canis lupus familiaris [Richards 1977]
- 0.027 mM for L-fucose (pH 8.0, 37°C); Sus scrofa [Park 1998]
- 0.03 mM for L-fucose (pH 7.4, 37°C); Sus scrofa [Kilker 1979]
- 0.06629 mM for L-fucose (pH and temperature not specified in the publication); Bacteroides fragilis [Liu 2019]
- 0.12 mM for L-fucose (pH 8, 37°C); Sus scrofa [Ishihara 1968]
- 0.29 mM for ATP (pH 6.5, pH 37°C); Canis lupus familiaris [Richards 1977]
- 0.45 mM for ATP (pH 7.5, 35°C); Arabidopsis thaliana [Kotake 2008]
- 0.6 mM for ATP (pH 8.0, 37°C); Sus scrofa [Park 1998]
- 0.63 mM for ATP (pH 8.3, pH 37°C); Canis lupus familiaris [Richards 1977]
- 0.8 mM for ATP (pH and temperature not specified in the publication); Vitis vinifera [Quirk 2012]
- 1 mM for ATP (ATP in form of MgATP2-); Sus scrofa [Kilker 1979]
- 1 mM for ATP (pH 7.4, 37°C); Sus scrofa [Kilker 1979]
- 1 mM for L-fucose (pH 7.5, 35°C); Arabidopsis thaliana [Kotake 2008]
- 1.59 mM for L-fucose (at pH 7.4 and 37°C); Mortierella alpina [Wang 2016]
- 2.03 mM for L-galactose (at pH 7.5 and 37°C); Bacteroides fragilis [Ohashi 2017]

kcat:
- 0.195 s-1 for L-galactose (at pH 7.5 and 37°C); Bacteroides fragilis [Ohashi 2017]
- 0.22 s-1 for ATP (pH and temperature not specified in the publication); Vitis vinifera [Quirk 2012]
- 0.34 s-1 for L-fucose (pH 7.5, 35°C); Arabidopsis thaliana [Kotake 2008]
- 0.38 s-1 for ATP (pH 7.5, 35°C); Arabidopsis thaliana [Kotake 2008]
- 0.39 s-1 for L-fucose (pH and temperature not specified in the publication); Bacteroides fragilis [Liu 2019]
- 23.35 s-1 for L-fucose (at pH 7.4 and 37°C); Mortierella alpina [Wang 2016]

Specific activity:
- 0.003275 µmol/min/mg; Sus scrofa [Ishihara 1968]
- 0.0091 µmol/min/mg (radiometric assay); Canis lupus familiaris [Richards 1977]
- 0.6 µmol/min/mg; Sus scrofa [Kilker 1979]
- 1.273 µmol/min/mg; Sus scrofa [Park 1998]
- 82.9 µmol/min/mg (pH 7.5, 35°C); Arabidopsis thaliana [Kotake 2008]

Function:
- metabolism (the enzyme catalyzes the first step of the salvage pathway converting exogenous L-Fuc to GDP-L-Fuc); Bacteroides fragilis [Liu 2011, Liu 2012]
- physiological function (the bifunctional L-Fuc pyrophosphorylase, FKP, converts L-Fuc into GDP-L-Fuc via an L-Fuc-1-phosphate intermediate); Bacteroides fragilis [Liu 2011, Liu 2012]

Expression:
- up-regulated (the enzyme transcript level is up-regulated 4.3fold by nitrogen exhaustion when Mortierella alpina starts to accumulate lipid); Mortierella alpina [Wang 2016]

Localisation:
- cytosol; Sus scrofa [Park 1998]

Source tissue:
- expression in all tissues examined; Arabidopsis thaliana [Kotake 2008]
- aorta; Sus scrofa, Mus musculus, Rattus rattus, Lithobates catesbeianus, Cyprinus carpio, Columba livia, Ictalurus punctatus, Chelydra serpentina, Micropterus salmoides, Pituophis catenifer sayi, Sylvilagus floridanus, Lepus californicus [Park 1998, Miller 2005, Honas 2009]
- bEnd3 cell; Mus musculus [Niittymaki 2006]
- brain; Sus scrofa, Mus musculus, Lithobates catesbeianus, Cyprinus carpio, Columba livia, Ictalurus punctatus, Chelydra serpentina, Colinus virginianus, Micropterus salmoides, Pituophis catenifer sayi, Sylvilagus floridanus, Lepus californicus, Phasianus colchicus, Odocoileus virginianus [Park 1998, Niittymaki 2004, Honas 2009]
- brain (highest enzyme level); Mus musculus, Rattus rattus [Miller 2005]
- endothelial cell; Mus musculus [Niittymaki 2006]
- eye; Mus musculus, Rattus rattus, Lithobates catesbeianus, Cyprinus carpio, Columba livia, Ictalurus punctatus, Chelydra serpentina, Micropterus salmoides, Pituophis catenifer sayi, Sylvilagus floridanus, Lepus californicus [Miller 2005, Honas 2009]
- gill; Cyprinus carpio, Ictalurus punctatus, Micropterus salmoides [Honas 2009]
- heart; Sus scrofa, Mus musculus, Rattus rattus, Lithobates catesbeianus, Cyprinus carpio, Columba livia, Ictalurus punctatus, Chelydra serpentina, Colinus virginianus, Micropterus salmoides, Pituophis catenifer sayi, Sylvilagus floridanus, Lepus californicus, Phasianus colchicus, Odocoileus virginianus [Park 1998, Miller 2005, Niittymaki 2004, Honas 2009]
- kidney; Sus scrofa, Mus musculus, Rattus rattus, Rattus norvegicus, Lithobates catesbeianus, Cyprinus carpio, Columba livia, Ictalurus punctatus, Chelydra serpentina, Micropterus salmoides, Pituophis catenifer sayi, Sylvilagus floridanus, Lepus californicus, Phasianus colchicus, Odocoileus virginianus [Park 1998, Miller 2005, Niittymaki 2004, Niittymaki 2006, Honas 2009]
- liver; Sus scrofa, Rattus norvegicus, Mus musculus, Rattus rattus, Lithobates catesbeianus, Cyprinus carpio, Columba livia, Ictalurus punctatus, Chelydra serpentina, Colinus virginianus, Micropterus salmoides, Pituophis catenifer sayi, Sylvilagus floridanus, Lepus californicus, Phasianus colchicus, Odocoileus virginianus [Ishihara 1968, Park 1998, Zeitler 1997, Miller 2005, Niittymaki 2004, Honas 2009]
- lung; Sus scrofa, Mus musculus, Rattus rattus, Lithobates catesbeianus, Columba livia, Chelydra serpentina, Colinus virginianus, Pituophis catenifer sayi, Sylvilagus floridanus, Lepus californicus, Phasianus colchicus, Odocoileus virginianus [Park 1998, Miller 2005, Niittymaki 2004, Honas 2009]
- muscle; Mus musculus, Rattus rattus, Lithobates catesbeianus, Cyprinus carpio, Columba livia, Ictalurus punctatus, Chelydra serpentina, Micropterus salmoides, Pituophis catenifer sayi, Sylvilagus floridanus, Lepus californicus [Miller 2005, Honas 2009]
- nerve; Lithobates catesbeianus, Cyprinus carpio, Columba livia, Ictalurus punctatus, Chelydra serpentina, Micropterus salmoides, Pituophis catenifer sayi, Sylvilagus floridanus, Lepus californicus [Honas 2009]
- ovary; Mus musculus [Niittymaki 2004]
- pancreas; Sus scrofa [Park 1998]
- seedling; Arabidopsis thaliana [Villalobos 2015]
- small intestine; Lithobates catesbeianus, Cyprinus carpio, Columba livia, Ictalurus punctatus, Chelydra serpentina, Micropterus salmoides, Pituophis catenifer sayi, Sylvilagus floridanus, Lepus californicus [Honas 2009]
- small intestine (very low enzyme level); Mus musculus, Rattus rattus [Miller 2005]
- spleen; Sus scrofa, Mus musculus, Rattus rattus, Lithobates catesbeianus, Cyprinus carpio, Ictalurus punctatus, Chelydra serpentina, Micropterus salmoides, Pituophis catenifer sayi, Sylvilagus floridanus, Lepus californicus, Odocoileus virginianus [Park 1998, Miller 2005, Niittymaki 2004, Honas 2009]
- submaxillary gland; Mus musculus, Rattus rattus [Miller 2005]
- testis; Mus musculus, Rattus rattus, Odocoileus virginianus [Miller 2005, Niittymaki 2004, Honas 2009]
- thymus; Mus musculus, Rattus rattus [Miller 2005]
- thyroid gland; Canis lupus familiaris, Sus scrofa [Richards 1977, Kilker 1979, Butler 1985]
- white adipose tissue; Mus musculus, Rattus rattus [Miller 2005]

Post-translational modification:
- peptide sequence does not contain a secretory signal or transmembrane domain; Arabidopsis thaliana [Kotake 2008]

Variants:
- deletion mutant lacking the first 363 amino acids of the N-terminus expressed in Escherichia coli BL21 cells display fucokinase activity; Homo sapiens [Hinderlich 2002]
- A723R (the fucokinase activity of the mutant is totally abolished); Bacteroides fragilis [Liu 2019]
- D594A (the mutant retains hardly any fucokinase activity); Bacteroides fragilis [Liu 2019]
- D601A (the mutant retains hardly any fucokinase activity); Bacteroides fragilis [Liu 2019]
- D762A (the mutant retains hardly any fucokinase activity); Bacteroides fragilis [Liu 2019]
- G133A (mutation abolishes GDP-L-fucose diphosphorylase activity, hardly affects fucokinase activity); Arabidopsis thaliana [Kotake 2008]
- G597A (the mutant retains hardly any fucokinase activity); Bacteroides fragilis [Liu 2019]
- G598A (the mutant retains hardly any fucokinase activity); Bacteroides fragilis [Liu 2019]
- G713A (the fucokinase activity of the mutant is totally abolished); Bacteroides fragilis [Liu 2019]
- G715A (the fucokinase activity of the mutant is totally abolished); Bacteroides fragilis [Liu 2019]
- G717A (the fucokinase activity of the mutant is totally abolished); Bacteroides fragilis [Liu 2019]
- G757A (the mutant has greatly reduced fucokinase activity compared to the wild type enzyme); Bacteroides fragilis [Liu 2019]
- G758A (the mutant retains hardly any fucokinase activity); Bacteroides fragilis [Liu 2019]
- G759A (the mutant retains hardly any fucokinase activity); Bacteroides fragilis [Liu 2019]
- G830A (mutation reduces fucokinase activity by more than 90%, while preserving the GDP-L-fucose diphosphorylase activity); Arabidopsis thaliana [Kotake 2008]
- G899A (the mutant retains hardly any fucokinase activity); Bacteroides fragilis [Liu 2019]
- G901A (the mutant retains hardly any fucokinase activity); Bacteroides fragilis [Liu 2019]
- G902A (the mutant has greatly reduced fucokinase activity compared to the wild type enzyme); Bacteroides fragilis [Liu 2019]
- Q761A (the mutant retains hardly any fucokinase activity); Bacteroides fragilis [Liu 2019]
- R592A (the mutant retains hardly any fucokinase activity); Bacteroides fragilis [Liu 2019]
- S714A (the fucokinase activity of the mutant is totally abolished); Bacteroides fragilis [Liu 2019]
- S719A (the fucokinase activity of the mutant is totally abolished); Bacteroides fragilis [Liu 2019]
- S720A (the fucokinase activity of the mutant is totally abolished); Bacteroides fragilis [Liu 2019]
- T602A (the mutant has greatly reduced fucokinase activity compared to the wild type enzyme); Bacteroides fragilis [Liu 2019]

Subunits:
- x * 110000, SDS-PAGE; Homo sapiens [Hinderlich 2002]
- x * 116350, calculated, x * 120000, SDS-PAGE; Arabidopsis thaliana [Kotake 2008]
- x * 49000, SDS-PAGE; Mortierella alpina [Wang 2016]
- homotetramer (4 * 105000, calculated from amino acid sequence); Bacteroides fragilis [Liu 2019]
- homotrimer (3 * 105000, recombinant enzyme, calculated from amino acid sequence); Bacteroides fragilis [Cheng 2014]
- monomer (1 * 118800); Vitis vinifera [Quirk 2012]
- tetramer (4 * 110000, SDS-PAGE); Sus scrofa [Park 1998]
- tetramer (4 * 78000, SDS-PAGE); Sus scrofa [Kilker 1979]

Molecular weight:
- 105000 Da; Bacteroides fragilis [Cheng 2014]
- 110000 Da (4 * 110000, SDS-PAGE); Sus scrofa [Park 1998]
- 110000 Da (x * 110000, SDS-PAGE); Homo sapiens [Hinderlich 2002]
- 111000 Da (short splicing variant); Mus musculus [Niittymaki 2004]
- 116350 Da (x * 116350, calculated, x * 120000, SDS-PAGE); Arabidopsis thaliana [Kotake 2008]
- 118800 Da (gel filtration); Vitis vinifera [Quirk 2012]
- 120000 Da (long splicing variant); Mus musculus [Niittymaki 2004]
- 120000 Da (x * 116350, calculated, x * 120000, SDS-PAGE); Arabidopsis thaliana [Kotake 2008]
- 309200 Da (gel filtration); Sus scrofa [Kilker 1979]
- 315300 Da (analytical ultracentrifugation); Bacteroides fragilis [Cheng 2014]
- 338000 Da (ultracentrifugation sedimentation velocity analysis); Bacteroides fragilis [Liu 2019]
- 440000 Da (gel filtration); Sus scrofa, Bacteroides fragilis [Park 1998, Liu 2019]
- 49000 Da (x * 49000, SDS-PAGE); Mortierella alpina [Wang 2016]
- 494000 Da (gel filtration); Canis lupus familiaris [Richards 1977]
- 78000 Da (4 * 78000, SDS-PAGE); Sus scrofa [Kilker 1979]

pH optimum:
- 10.5 (optimum for fucokinase activity); Arabidopsis thaliana [Kotake 2008]
- 6.5; Sus scrofa [Kilker 1979]
- 6.5 (two optima: pH 6.5 and pH 8.3); Canis lupus familiaris [Richards 1977]
- 6.6; Sus scrofa [Kilker 1979]
- 7.4; Mortierella alpina [Wang 2016]
- 7.5; Bacteroides fragilis [Ohashi 2017]
- 8; Sus scrofa [Ishihara 1968]
- 8 (in Tris buffer about 80% of the activity in HEPES buffer); Sus scrofa [Park 1998]
- 8.3 (two optima: pH 6.5 and pH 8.3); Canis lupus familiaris [Richards 1977]

pH range:
- 6-10 (more than 50% activity between pH 6.0 and 10.0); Mortierella alpina [Wang 2016]
- 7-9.5 (pH 7: about 50% of maximal activity, pH 9.5: about 60% of maximal activity); Sus scrofa [Ishihara 1968]

Temperature optimum:
- 37 °C; Mortierella alpina [Wang 2016]
- 40 °C (optimum for fucokinase activity); Arabidopsis thaliana [Kotake 2008]

Temperature range:
- 25-50 °C (more than 50% activity between 25 and 50°C); Mortierella alpina [Wang 2016]

pI:
- 5.9 (calculated); Arabidopsis thaliana [Kotake 2008]

pH stability:
- 3-12 (After 30 min at pH 3,0, 5.0, 7.0, 8.0, 10.0, and 12.0, the enzyme shows about 25%, 50%, 90%, 100%, 75%, and 35% activity, respectively); Mortierella alpina [Wang 2016]

Thermal stability:
- 4-37 °C (the enzyme is stable for 2 h at 4 and 12°C. At 20°C, the enzyme shows 80% activity after 1 h and less than 20% activity after 2 h incubation. At 28°C, the enzyme is stable for 30 min, while at 37°C, the enzyme activity drops to about 37% after 30 min); Mortierella alpina [Wang 2016]
- 50 °C (loss of 99% of activity); Arabidopsis thaliana [Kotake 2008]

Stability:
- EDTA stabilizes during purification; Canis lupus familiaris [Richards 1977]
- glycerol, sucrose, DTT or 2-mercaptoethanol stabilizes; Canis lupus familiaris [Richards 1977]
- instability of the enzyme occurs through chemical reduction in disulfide bonds of FKP protein, resulting in degradation; Bacteroides fragilis [Liu 2011]
- ovalbumin does not stabilize purified enzyme; Canis lupus familiaris [Richards 1977]
- ovalbumin stabilizes; Sus scrofa [Ishihara 1968]
- substrates do not stabilize; Sus scrofa [Ishihara 1968]
- unstable in the presence of KCl; Sus scrofa [Kilker 1979]

Storage:
- -16°C, about 30% loss of activity within 24 h and about 60% loss of activity within 72 h; Sus scrofa [Ishihara 1968]
- -16°C, in the presence of stabilizing ovalbumin, about 30% loss of activity within 48 h; Sus scrofa [Ishihara 1968]
- -20°C, 50% glycerol, 1 mM PMSF, 0.2 M NaCl, 50 mM Tris-HCl buffer, pH 7.5, stable for 1 month; Arabidopsis thaliana [Kotake 2008]
- -20°C, in the presence of 2-mercaptoethanol and glycerol, quite stable; Sus scrofa [Kilker 1979]
- -80°C, crude extracts, at least 2 years, without significant loss of activity; Lithobates catesbeianus, Cyprinus carpio, Columba livia, Ictalurus punctatus, Chelydra serpentina, Colinus virginianus, Micropterus salmoides, Pituophis catenifer sayi, Sylvilagus floridanus, Lepus californicus, Phasianus colchicus, Odocoileus virginianus [Honas 2009]
- 2-4°C, most stable in the presence of glycerol and a sulfhydryl reagent; Canis lupus familiaris [Richards 1977]
- 4°C, 1 day, loss of 50% of GDP-L-fucose diphosphorylase activity; Arabidopsis thaliana [Kotake 2008]
- 4°C, unstable in saline solution; Sus scrofa [Kilker 1979]
- frozen, in the presence of glycerol or sucrose and a sulfhydryl reagent, up to 1 week; Canis lupus familiaris [Richards 1977]
- frozen, rapid loss of activity, glycerol or sucrose and DTT or 2-mercaptoethanol stabilize, no stabilization by Mg2+, EDTA, KCl or ovalbumin; Canis lupus familiaris [Richards 1977]
- frozen, unstable in saline solution; Sus scrofa [Kilker 1979]

References:
[Ishihara 1968] Ishihara, H.; Massaro, D.J.; Heath, E.C. The metabolism of L-fucose. 3. The enzymatic synthesis of beta-L-fucose 1-phosphate (1968), J. Biol. Chem., 243, 1103-1109.
[Richards 1977] Richards, W.L.; Serif, G.S. Canine thyroid fucokinase (1977), Biochim. Biophys. Acta, 484, 353-367.
[Kilker 1979] Kilker, R.D.; Shuey, D.K.; Serif, G.S. Isolation and properties of porcine thyroid fucokinase (1979), Biochim. Biophys. Acta, 570, 271-283.
[Butler 1985] Butler, W.; Serif, G.S. Fucokinase, its anomeric specificity and mechanism of phosphate group transfer (1985), Biochim. Biophys. Acta, 829, 238-243.
[Park 1998] Park, S.H.; Pastuszak, I.; Drake, R.; Elbein, A.D. Purification to apparent homogeneity and properties of pig kidney L-fucose kinase (1998), J. Biol. Chem., 273, 5685-5691.
[Zeitler 1997] Zeitler, R.; Danneschewski, S.; Lindhorst, T.; Thiem, J.; Reutter, W. Inhibition of L-fucokinase from rat liver by L-fucose analogues in vitro (1997), J. Enzyme Inhib., 11, 265-273.
[Hinderlich 2002] Hinderlich, S.; Berger, M.; Blume, A.; Chen, H.; Ghaderi, D.; Bauer, C. Identification of human L-fucose kinase amino acid sequence (2002), Biochem. Biophys. Res. Commun., 294, 650-654.
[Miller 2005] Miller, E.N.; Rupp, A.L.; Lindberg, M.K.; Wiese, T.J. Tissue distribution of L-fucokinase in rodents (2005), Comp. Biochem. Physiol. B, 140, 513-520.
[Niittymaki 2004] Niittymaki, J.; Mattila, P.; Roos, C.; Huopaniemi, L.; Sjoblom, S.; Renkonen, R. Cloning and expression of murine enzymes involved in the salvage pathway of GDP-L-fucose (2004), Eur. J. Biochem., 271, 78-86.
[Niittymaki 2006] Niittymaki, J.; Mattila, P.; Renkonen, R. Differential gene expression of GDP-L-fucose-synthesizing enzymes, GDP-fucose transporter and fucosyltransferase VII (2006), APMIS, 114, 539-548.
[Kotake 2008] Kotake, T.; Hojo, S.; Tajima, N.; Matsuoka, K.; Koyama, T.; Tsumuraya, Y. A bifunctional enzyme with L-fucokinase and GDP-L-fucose pyrophosphorylase activities salvages free L-fucose in Arabidopsis (2008), J. Biol. Chem., 283, 8125-8135.
[Honas 2009] Honas, B.J.; Glassman, U.M.; Wiese, T.J. Enzymatic activity of alpha-L-fucosidase and L-fucokinase across vertebrate animal species (2009), Comp. Biochem. Physiol. B, 153, 359-364.
[Quirk 2012] Quirk, S. Crystallization and preliminary X-ray characterization of the Vitis vinifera fucokinase:GDP-fucose pyrophosphorylase (2012), Acta Crystallogr. Sect. F, 68, 1109-1112.
[Liu 2011] Liu, T.W.; Ito, H.; Chiba, Y.; Kubota, T.; Sato, T.; Narimatsu, H. Functional expression of L-fucokinase/guanosine 5-diphosphate-L-fucose pyrophosphorylase from Bacteroides fragilis in Saccharomyces cerevisiae for the production of nucleotide sugars from exogenous monosaccharides (2011), Glycobiology, 21, 1228-1236.
[Liu 2012] Liu, T.W.; Kaji, H.; Togayachi, A.; Ito, H.; Sato, T.; Narimatsu, H. A chemoenzymatic approach toward the identification of fucosylated glycoproteins and mapping of N-glycan sites (2012), Glycobiology, 22, 630-637.
[Cheng 2014] Cheng, C.; Gu, J.; Su, J.; Ding, W.; Yin, J.; Liang, W.; Yu, X.; Ma, J.; Wang, P.G.; Xiao, Z.; Liu, Z.J. Crystallization, preliminary X-ray crystallographic and cryo-electron microscopy analysis of a bifunctional enzyme fucokinase/L-fucose-1-P-guanylyltransferase from Bacteroides fragilis (2014), Acta Crystallogr. Sect. F, 70, 1206-1210.
[Wang 2016] Wang, H.; Zhang, C.; Chen, H.; Yang, Q.; Zhou, X.; Gu, Z.; Zhang, H.; Chen, W.; Chen, Y.Q. Characterization of an fungal L-fucokinase involved in Mortierella alpina GDP-L-fucose salvage pathway (2016), Glycobiology, 26, 880-887.
[Villalobos 2015] Villalobos, J.A.; Yi, B.R.; Wallace, I.S. 2-Fluoro-L-fucose is a metabolically incorporated inhibitor of plant cell wall polysaccharide fucosylation (2015), PLoS ONE, 10, e0139091.
[Ohashi 2017] Ohashi, H.; Wahl, C.; Ohashi, T.; Elling, L.; Fujiyama, K. Effective synthesis of guanosine 5'-diphospho-beta-L-galactose using bacterial L-fucokinase/guanosine 5'-diphosphate-L-fucose pyrophosphorylase (2017), Adv. Synth. Catal., 359, 4227-4234 .
[Chin 2016] Chin, Y.W.; Seo, N.; Kim, J.H.; Seo, J.H. Metabolic engineering of Escherichia coli to produce 2-fucosyllactose via salvage pathway of guanosine 5-diphosphate (GDP)-L-fucose (2016), Biotechnol. Bioeng., 113, 2443-2452 .
[Liu 2019] Liu, Y.; Hu, H.; Wang, J.; Zhou, Q.; Wu, P.; Yan, N.; Wang, H.; Wu, J.; Sun, L. Cryo-EM structure of L-fucokinase/GDP-fucose pyrophosphorylase (FKP) in Bacteroides fragilis (2019), Protein Cell, 10, 365-369 .